Organism: Homo sapiens

Steps, following the curated links (steps without a link are placed after those that make their inputs):

Step 1: MAPK4,6 translocate to nucleus
MAPK4,6 [cytosol] → MAPK4,6 [nucleoplasm]
Despite differences in their overall cellular distribution (MAPK6 is found in both the nucleus and the cytosol, while MAPK4 is predominantly found in the cytosol), both MAPK4 and 6 shuttle between the cytosol and the nucleus. Nuclear import of both proteins occurs through an active temperature sensitive pathway, while nuclear export depends on XPO1 (Aberg et al, 2006; Julien et al, 2003).
Where:
  MAPK4,6 = any of MAPK6,4, p-S MAPK6,4
  MAPK6,4 = any of MAPK4, MAPK6
  p-S MAPK6,4 = any of p-S186 MAPK4, p-S189 MAPK6
  p-S186 MAPK4: with O-phospho-L-serine at 186
  p-S189 MAPK6: with O-phospho-L-serine at 189
PMID: 16971392, 12915405
Next: step 21, step 2

Step 2: p-S MAPK6,4 binds MAPKAPK5
MAPKAPK5 + p-S MAPK6,4 → p-S MAPK6,4:MAKPAPK5
Location: nucleoplasm
In proliferating cells, p-S189 MAPK6 and pS-186 MAPK4 bind to the MAPK effector kinase MAPKAPK5 (also known as MK5) through an FRIEDE motif in the C-terminal region (Perander et al, 2008; Deleris et al, 2008; Aberg et al, 2009). This motif, which is unique to MAPK6 and MAPK4 binds to the C-terminal 50 residues of MAPKAKP5 and is required for both the cytoplasmic accumulation and the activation of MAPKAPK5 (Aberg et al, 2009; Aberg et al, 2006; Seternes et al, 2004; Deleris et al, 2008). Cytoplasmic redistribution of MAPKAPK5 depends on the protein-protein interaction with MAPK6 or 4 and not the activity of any of the kinases, as cytoplasmic localization is abrogated by disruption of the interaction interface but not by kinase-dead versions of MAPK6, 4 or MAPKAPK5 itself (Aberg et al, 2006; Seternes et al, 2004).
Where:
  p-S MAPK6,4:MAKPAPK5 = complex of MAPKAPK5, p-S MAPK6,4
PMID: 18248330, 16971392, 15577943, 19473979, 18720373
Next: step 3

Step 3: p-S MAPK6,4 phosphorylate MAPKAPK5
p-S MAPK6,4:MAKPAPK5 + ATP → ADP + p-S MAPK6,4:p-T182 MAKPAPK5
Location: nucleoplasm
Enzyme or catalyst: p-S MAPK6,4:MAKPAPK5, protein serine/threonine kinase activity (active unit: p-S MAPK6,4) (EC 2.7.11.-)
Activated MAPK6 and MAPK4 promote the phosphorylation of MAPKAPK5 on threonine 182, activating it (Deleris et al, 2008; Aberg et al, 2006; Aberg et al, 2009; Seternes et al, 2004; Perander et al, 2008). Thr182 phosphorylation may result in part from autophosphorylation stimulated by MAPK6 binding, rather than direct phosphorylation by MAPK6, as an ATP-binding pocket mutant of MAPKAKP5 is not phosphorylated in response to MAPK6 (Seternes et al, 2004; Schumacher et al, 2004). There is conflicting evidence as to whether a catalytically inactive MAPK6 mutant can promote MAPKAPK5 phosphorylation (Schumacher et al, 2004; Seternes et al, 2004; Deleris et al, 2008). These conflicting results can be reconciled by the suggestion that inactive MAPK6 promotes MAPKAPK5 phosphorylation through heterodimerization with active MAPK4 (Kant et al, 2006). Phosphorylation of MAPKAPK5 in response to MAPK4/6 signaling promotes its cytoplasmic relocalization (Shumacher et al, 2004; Aberg et al, 2006; Deleris et al, 2008; Seternes et al, 2004).
Where:
  p-S MAPK6,4:p-T182 MAKPAPK5 = complex of p-S MAPK6,4, p-T182-MAPKAPK5
  p-T182-MAPKAPK5: with O-phospho-L-threonine at 182
PMID: 18248330, 16971392, 15538386, 16973613, 15577943, 19473979, 18720373
Next: step 4

Step 4: p-S MAPK6,4:p-T182 MAPKAPK5 translocate to the cytosol
p-S MAPK6,4:p-T182 MAKPAPK5 [nucleoplasm] → p-T182 MAPKAPK5 [cytosol] + p-S MAPK6,4 [cytosol]
Binding of MAPK6 or 4 to MAPKAPK5 promotes its redistribution to the cytosol. This depends on a functional protein-protein interaction interface between the two proteins. Cytoplasmic translocation of MAPKAPK5 occurs even in the presence of catalytically inactive MAPK6 or MAPK6 and vice versa, MAPK6 and MAPK4 still provoke nuclear exclusion of kinase inactive MAPKAPK5 (Aberg et al, 2006; Seternes et al, 2004; Kant et al, 2006; reviewed in Kostenko et al, 2012). Phosphorylation of MAPK6 or MAPK4 at S189 or S186 respectively, is required for binding and translocation of MAPKAPK5 to the cytosol (Perander et al, 2008; Deleris et al, 2008; De La Mota-Peynado et al, 2011).
Where:
  p-T182 MAPKAPK5: with O-phospho-L-threonine at 182
PMID: 18248330, 16971392, 16973613, 21317288, 15577943, 22800433, 18720373
Next: step 5, step 19, step 14

Step 5: p-T182 MAPKAPK5 phosphorylates FOXO3
FOXO3 + ATP → p-S215 FOXO3 + ADP
Location: cytosol
Enzyme or catalyst: p-T182 MAPKAPK5, protein serine/threonine kinase activity (EC 2.7.11.-)
Activated MAPKAPK5 phosphorylates FOXO3 at serine 215, promoting its activation and translocation to the nucleus. In the nucleus, FOXO3 promotes the expression of miR-34B and C, which in turn represses translation of MYC RNA (Kress et al, 2011; reviewed in Myant and Sansom, 2011; Kostenko et al, 2012).
Where:
  p-S215 FOXO3: with O-phospho-L-serine at 215
PMID: 21329882, 21329875, 22800433

Step 6: p-S215 FOXO3 translocates to the nucleus
p-S215 FOXO3 [cytosol] → p-S215 FOXO3 [nucleoplasm]
MAPKAPK5-dependent phosphorylation of FOXO3 promotes its nuclear localization (Kress et al, 2011). In the nucleus, FOXO3 promotes expression of miR-34B and C and thereby downregulates expression of c-MYC RNA (Kress et al, 2011; reviewed in Myant and Sansom, 2011; Kostenko et al, 2012).
PMID: 21329882, 21329875, 22800433
Next: step 7

Step 7: p-S215 FOXO3 binds MIR34B and C gene
MIR34B,C genes + p-S215 FOXO3 → p-S215 FOXO3:MIR34B,C genes
Location: nucleoplasm
Phosphorylated FOXO3 binds to consensus sites in the promoter of MIR34B and C genes as assessed by ChIP, promoting expression of the microRNAs (Kress et al, 2011).
Where:
  MIR34B,C genes = any of MIR34B gene, MIR34C gene
  p-S215 FOXO3:MIR34B,C genes = complex of MIR34B,C genes, p-S215 FOXO3
PMID: 21329882

Step 8: FOXO3 regulates MIR34B,C expression
MIR34B,C genes [nucleoplasm] → miR-34B,C RISC [cytosol]
Positive regulators: p-S215 FOXO3:MIR34B,C genes [nucleoplasm]
p-S215 FOXO3 binds to the promoter of the MIR34B and C gene and promotes its expression (Kress et al, 2011).
Where:
  miR-34B,C RISC = any of miR-34B,C Endonucleolytic RISC, miR-34B,C Nonendonucleolytic RISC
  miR-34B,C Endonucleolytic RISC = complex of TNRC6 (GW182), Argonaute2: miR-34 (single-stranded), MOV10
  TNRC6 (GW182) = any of TNRC6A, TNRC6B, TNRC6C
  Argonaute2: miR-34 (single-stranded) = complex of mir-34B,C, AGO2
  mir-34B,C = any of MIR34B, MIR34C
  miR-34B,C Nonendonucleolytic RISC = complex of TNRC6 (GW182), miR-34B,C Nonendonucleolytic Minimal RISC, MOV10
  miR-34B,C Nonendonucleolytic Minimal RISC = complex of mir-34B,C, Nonendonucleolytic Argonaute
  Nonendonucleolytic Argonaute = any of AGO1, AGO3, AGO4
PMID: 21329882

Step 9: MYC mRNA translation is negatively regulated by miR-34B and C
MYC mRNA [cytosol] → MYC [nucleoplasm]
Negative regulators: miR-34B,C RISC [cytosol]
Translation of MYC mRNA is negatively regulated by miR-34B and C microRNAs (Kress et al, 2011). miR-34 miRNAs bind and cause degradation of MYC mRNA, resulting in decreased level of MYC protein product (reviewed in Myant and Sansom, 2011; Kostenko et al, 2012).
PMID: 21329882, 21329875, 22800433
Leads on, in another pathway, to: MYC,MYCN binding to CD274 gene

Step 10: MYC binds MAPKAPK5 gene
MYC + MAPKAPK5 gene → MAPKAPK5 gene:MYC
Location: nucleoplasm
MYC binds to consensus sites in the MAPKAPK5 gene promoter as assessed by ChIP (Kress et al, 2011). Although not depicted here and not experimentally validated in this context, MYC likely binds the promoter in the context of a MYC:MAX heterodimer.
Where:
  MAPKAPK5 gene:MYC = complex of MYC, MAPKAPK5 gene
PMID: 21329882

Step 11: MYC positively regulates MAPKAPK5 gene expression
MAPKAPK5 gene → MAPKAPK5
Location: nucleoplasm
Positive regulators: MAPKAPK5 gene:MYC
MYC binds to consensus sites in the MAPKAPK5 promoter to promote transcription. This completes a negative feedback loop controlling MYC expression, as MAPKAPK5 itself negatively regulates MYC protein levels through FOXO3 and miR-34B and C (Kress et al, 2011). This pathway is disrupted in colorectal cancer, leading to aberrant cellular proliferation (Kress et al, 2011; reviewed in Myant and Sansom, 2011; Kostenko et al, 2012).
PMID: 21329882, 21329875, 22800433

Step 12: PKA phosphorylates MAPKAPK5
MAPKAPK5 + ATP → ADP + p-S115 MAPKAPK5
Location: nucleoplasm
Enzyme or catalyst: PKA catalytic subunits, cAMP-dependent protein kinase activity (EC 2.7.11.11)
MAPKAPK5 is phosphorylated at serine 115 by the catalytic subunit of PKA, which translocates into the nucleus in response to elevated cellular cAMP levels. Phosphorylation at serine 115 promotes the cytoplasmic relocalization of MAPKAPK5 and is required for HSBP1-dependent rearrangements of F-actin in response to PKA (Gerits et al, 2007; Kostenko et al, 2011a; Kostenko et al, 2009; reviewed in Kostenko et al, 2011b)
Where:
  p-S115 MAPKAPK5: with O-phospho-L-serine at 115
  PKA catalytic subunits = any of PRKACA, PRKACB, PRKACG
PMID: 17947239, 20849292, 19166925, 20734105
Next: step 13

Step 13: p-S115 MAPKAPK5 translocates to the cytosol
p-S115 MAPKAPK5 [nucleoplasm] → p-S115 MAPKAPK5 [cytosol]
PKA-mediated phosphorylation of serine 115 promotes the translocation of MAPKAPK5 to the cytosol (Kostenko et al, 2011a; Gerits et al, 2007).
PMID: 17947239, 20734105
Next: step 14

Step 14: p-S MAPKAPK5 phosphorylates HSPB1
2 ATP + HSPB1 → p-S78,S82 HSPB1 + 2 ADP
Location: cytosol
Enzyme or catalyst: p-S MAPKAPK5, protein serine/threonine kinase activity (EC 2.7.11.-)
HSBP1, also known as HSP27, is small actin-binding protein with roles in cytoskeletal regulation as well as other processes. HSBP1 is a substrate for MAPKAPK5 both in vitro and in vivo, and phosphorylation of serine residues stimulates forskolin-induced F-actin rearrangements (Sun et al, 2007; Tak et al, 2007; Gerits et al, 2007; New et al, 1998; Seternes et al, 2004; Kostenko et al, 2009a; Kostenko et al, 2009b; Kostenko et al, 2011a; reviewed in Kostenko et al, 2011b; Kostenko et al, 2012). There are divergent reports about the physiological relevance of HSBP1 phosphorylation on actin polymeriztion and cell motility (Lavoie et al, 1995; Lamalice et al, 2007; Katsogiannou et al, 2014; Rousseau et al, 2000; Doshi et al, 2010; Stohr et al, 2012). Actin cytoskeletal rearrangements through the MAPK4 pathway are controlled in part by the IGF2BP1-mediated downregulation of MAPK4 translation which abrogates MAPKAPK5 activity and HSBP1 phosphorylation (Stohr et al, 2012).
Where:
  p-S78,S82 HSPB1: with O-phospho-L-serine at 78, O-phospho-L-serine at 82
  p-S MAPKAPK5 = any of p-S115 MAPKAPK5, p-T182 MAPKAPK5
PMID: 17728103, 17947239, 9628874, 19593530, 22279049, 7799959, 15577943, 22800433, 19166925, 17254968, 20536836, 17395884, 20849292, 25339975, 20734105

Step 15: p-S189 MAPK6:p-T182 MAPKAPK5 bind KALRN
KALRN + p-T182 MAPKAPK5 + p-S189 MAPK6 → KALRN:p-S189 MAPK6:p-T182 MAPKAPK5
Location: cytosol
MAPK6 and MAPKAPK5 bind to the GDP-exchange factor KALRN, also known as Kalirin-7 or KAL7 (Brand et al, 2012). CaMKII-dependent phosphorylation of KALRN7 results in activation of PAK kinases in dendritic spines, potentially establishing a positive feedback loop that governs the MAPK6:MAPKAPK5 module in neuronal developement (Penzes et al, 2003; Xie et al, 2007).
Where:
  KALRN:p-S189 MAPK6:p-T182 MAPKAPK5 = complex of KALRN, p-T182 MAPKAPK5, p-S189 MAPK6
PMID: 22508986, 18031682, 12546821

Step 16: MAPKAPK5 phosphorylates KALRN
KALRN:p-S189 MAPK6:p-T182 MAPKAPK5 + ATP → p-KALRN:p-S189 MAPK6:p-T182 MAPKAPK5 + ADP
Location: cytosol
Enzyme or catalyst: KALRN:p-S189 MAPK6:p-T182 MAPKAPK5, protein serine/threonine kinase activity (active unit: p-T182 MAPKAPK5) (EC 2.7.11.-)
KALRN is phosphorylated in a MAPKAPK5-dependent manner (Brand et al, 2012).
Where:
  p-KALRN:p-S189 MAPK6:p-T182 MAPKAPK5 = complex of p-T182 MAPKAPK5, p-KALRN, p-S189 MAPK6
  p-KALRN: with phosphorylated residue
PMID: 22508986

Step 17: SEPT7 binds p-S189 MAPK6 and p-T182 MAPKAPK5
p-T182 MAPKAPK5 + SEPT7 (SEPTIN7) + p-S189 MAPK6 → SEPT7:p-S189 MAPK6:p-T182 MAPKAPK5
Location: cytosol
SEPT7 forms a ternary complex with MAPK6 and MAPKAPK5 that contributes to neuronal development through the phosphorylation of the Binders of RHO GTPase (BORG) proteins (Brand et al, 2012). Septins are cytoskeletal GTP-binding proteins that form filaments and contribute to processes such as cytokinesis, cell polarity and cell division, among others (reviewed in Spiliotis and Nelson, 2006). Interaction of septin proteins with the CDC42 effector proteins 2, 3 and 5 (CDC42EP2, 3, 5; also known as BORG1, 2 and 3) inhibits formation of septin filaments (Jouberty et al, 2001).
Where:
  SEPT7:p-S189 MAPK6:p-T182 MAPKAPK5 = complex of p-T182 MAPKAPK5, SEPT7 (SEPTIN7), p-S189 MAPK6
PMID: 16371649, 22508986, 11584266

Step 18: SEPT7:p-S189 MAPK6:p-T182 MAPKAPK5 phosphorylates CDC42EPs
CDC42EP2,3,5 + ATP → ADP + p-CDC42EP2,3,5
Location: cytosol
Enzyme or catalyst: SEPT7:p-S189 MAPK6:p-T182 MAPKAPK5, protein serine/threonine kinase activity (EC 2.7.11.-)
MAPK6 and MAPKAPK5 directly phosphorylate the septin regulating proteins CDC42EP2, 3 and 5 (also known as BORG1, 2 and 3 for Binders of Rho GTPases) in vitro. BORG/CDC42EP proteins interact with septins through the septin GTPase domain and inhibit filament formation. This effect of the BORG proteins on septin filamentation is itself inhibited by CDC42 (Jouberty et al, 2001; reviewed in Spiliotis and Nelson, 2006). The interaction between SEPT7 and the CDC42EP proteins may facilitate their recruitment to the ternary MAPK6:MAPKAPK5:SEPT7 complex for phosphorylation, although the significance of this phosphorylation is not yet clear (Brand et al, 2012).
Where:
  CDC42EP2,3,5 = any of CDC42EP2, CDC42EP3, CDC42EP5
  p-CDC42EP2,3,5 = any of p-CDC42EP2, p-CDC42EP3, p-CDC42EP5
  p-CDC42EP2: with phosphorylated residue
  p-CDC42EP3: with phosphorylated residue
  p-CDC42EP5: with phosphorylated residue
PMID: 16371649, 22508986, 11584266

Step 19: p-T182 MAPKAPK5 binds DNAJB1
p-T182 MAPKAPK5 + DNAJB1 → p-T182 MAPKAPK5:DNAJB1
Location: cytosol
Cytosolic MAPKAPK5 forms a complex with DNAJB1 through an interaction mediated by the C-terminal tails of both proteins (Kostenko et al, 2014).
Where:
  p-T182 MAPKAPK5:DNAJB1 = complex of p-T182 MAPKAPK5, DNAJB1
PMID: 24309468
Next: step 20

Step 20: p-T182-MAPKAPK5 phoshphorylates DNAJB1
p-T182 MAPKAPK5:DNAJB1 + 3 ATP → 3 ADP + p-T182 MAPKAPK5:p-S149,S151, S171 DNAJB1
Location: cytosol
Enzyme or catalyst: p-T182 MAPKAPK5:DNAJB1, protein serine/threonine kinase activity (EC 2.7.11.-)
Activated MAPKAPK5 phosphorylates HSP40/DNAJB1 at serines 149, 151 and 171, promoting the ATP hydrolysis activity of the HSP40/HSP70 complex and enhancing the repression of heat shock factor 1 (HSF1) driven transcription by HSP40/DNAJB1 (Kostenko et al, 2014).
Where:
  p-T182 MAPKAPK5:p-S149,S151, S171 DNAJB1 = complex of p-T182 MAPKAPK5, p-S149,S151,S171 DNAJB1
  p-S149,S151,S171 DNAJB1: with O-phospho-L-serine at 149, O-phospho-L-serine at 151, O-phospho-L-serine at 171
PMID: 24309468

Step 21: p-S MAPK6 phosphorylates NCOA3
NCOA3 + ATP → ADP + p-S857 NCOA3
Location: nucleoplasm
Enzyme or catalyst: p-S189 MAPK6, protein serine/threonine kinase activity (EC 2.7.11.-)
MAPK6 is proposed to phosphorylate NCOA3 at serine 857. This phosphorylation is required for NCOA3 to interact with the transcription factor ETV4 (also known as PEA3). Together, ETV4 and NCOA3 bind to the promoters and regulate the expression of metalloprotease genes such as MMP2 and MMP10 and in this way contribute to cell motility and invasiveness in lung cancer (Long et al, 2012; Qin et al, 2008; Yan et al, 2008; Li et al, 2008; reviewed in Kostenko et al, 2012).
Where:
  p-S857 NCOA3: with O-phospho-L-serine at 857
PMID: 22505454, 18162290, 18644862, 22800433, 18593949
Next: step 22

Step 22: p-S857 NCOA3 binds ETV4
ETV4 + p-S857 NCOA3 → p-S857 NCOA3:ETV4
Location: nucleoplasm
NCOA3 interacts with ETV4 (also known as PEA3) in a manner that depends on S857 phosphorylation (Long et al, 2012). ETV4 and NCOA3 coactivate expression of a number of MMP genes, which play roles in cell motility and invasiveness in a subset of lung carcinomas (Long et al, 2012; Qin et al, 2008; Yan et al, 2008).
Where:
  p-S857 NCOA3:ETV4 = complex of ETV4, p-S857 NCOA3
PMID: 22505454, 18644862, 18593949
Next: step 23

Step 23: p-S857 NCOA3:ETV4 bind MMP2 and MMP10 promoter
MMP2,10 genes + p-S857 NCOA3:ETV4 → p-S857 NOCA3:ETV4:MMP2,10 genes
Location: nucleoplasm
MAPK6-dependent phosphorylation of NCOA3 S857 promotes its interaction with the transcription factor ETV4 and increases the occupancy at promoters of the MMP2 and 10 genes in vivo as assessed by ChIP (Long et al, 2012; Qin et al, 2008; Yan et al, 2008). MMP gene expression is associated with invasiveness in lung and breast cancer, and MAPK6 is highly expressed in a subset of human lung carcinomas (Long et al, 2012; Qin et al, 2008; Yan et al, 2008; Li et al, 2008; reviewed in Kostenko et al, 2012).
Where:
  MMP2,10 genes = any of MMP2 gene, MMP10 gene
  p-S857 NOCA3:ETV4:MMP2,10 genes = complex of MMP2,10 genes, p-S857 NCOA3:ETV4
PMID: 22505454, 18644862, 22800433, 18593949

Step 24: MAPK4,6 translocate to the cytoplasm
MAPK4,6 [nucleoplasm] → MAPK4,6 [cytosol]
Positive regulators: XPO1 [nucleoplasm]
Despite differences in their overall cellular distribution (MAPK6 is found in both the nucleus and the cytosol, while MAPK4 is predominantly found in the cytosol), both MAPK4 and 6 shuttle between the cytosol and the nucleus. Nuclear import of both proteins occurs through an active temperature sensitive pathway, while nuclear export depends on XPO1 (Aberg et al, 2006; Julien et al, 2003).
PMID: 16971392, 12915405

Step 25: JUN binds MAPK6 gene
JUN + MAPK6 gene → JUN:MAPK6 gene
Location: nucleoplasm
MAPK6 expression is stimulated in response to cytokines through JUN-mediated transcriptional activation. Phosphorylated JUN binds to a canonical JUN-binding site in the MAPK6 gene as assessed by ChIP, and stimulates transcription in response to TNFalpha (Wang et al, 2014).
Where:
  JUN:MAPK6 gene = complex of JUN, MAPK6 gene
PMID: 24585635

Step 26: JUN positively regulates MAPK6 gene expression
MAPK6 gene → MAPK6
Location: nucleoplasm
Positive regulators: JUN:MAPK6 gene
Binding of JUN to its target sequence activates expression of MAPK6 (Wang et al, 2014).
PMID: 24585635

Step 27: CDK1 phosphorylates MAPK6
MAPK6 + 4 ATP → p-3S,T MAPK6 + 4 ADP
Location: nucleoplasm
Enzyme or catalyst: p-T161-CDK1, cyclin-dependent protein serine/threonine kinase activity (EC 2.7.11.22)
MAPK6 is hyperphosphorylated by CDK1 at multiple sites in the C-terminal extension, and this phosphorylation is associated with the stabilization of MAPK6 protein in mitosis. Residues S684, S688, T698 and S705 have been identified as in vitro targets of CDK1, and phosphorylation of T698 has also been demonstrated in vivo (Tanguay et al, 2010). The role of hyperphosphorylated MAPK6 during mitosis has not been established, and although the CDK1-dependent phosphorylation of MAPK6 is depicted as occuring in the nucleus, the site of action has also not been determined. CDK1-dependent hyperphosphorylation of the C-terminal tail is reversed by the phosphatases CDC14A and B (Tanguay et al, 2010; Hansen et al, 2008).
Where:
  p-3S,T MAPK6: with O-phospho-L-serine at 684, O-phospho-L-serine at 688, O-phospho-L-threonine at 698, O-phospho-L-serine at 705
  p-T161-CDK1: with O-phospho-L-threonine at 161
PMID: 20236090, 18235225

Step 28: CDC14A,B bind MAPK6
p-3S,T MAPK6 + CDC14A, B → p-3S,T MAPK6:CDC14A,B
Location: nucleoplasm
The phosphatases CDC14A and CDC14B bind directly to MAPK6 as assessed by yeast two hybrid and by co-immunoprecipitation (Tanguay et al, 2010; Hansen et al, 2008). CDC14 phosphatases are able to reverse the CDK1-dependent phosphorylation of MAPK6 in vitro, and overexpression of WT but not catalytically inactive forms of CDC14A or B in vivo leads to dephosphorylation of T698 (Hansen et al, 2008; Tanguay et al, 2010). These results suggest that CDC14 phosphatases reverse the CDK1-dependent phosphorylation of MAPK6 during mitosis. These reactions are depicted as occuring in the nucleoplasm, but the site of action has not been determined, and CDC14 and MAPK6 colocalize throughout the cell (Hansen et al, 2008).
Where:
  CDC14A, B = any of CDC14A, CDC14B
  p-3S,T MAPK6:CDC14A,B = complex of p-3S,T MAPK6, CDC14A, B
PMID: 20236090, 18235225

Step 29: CDC14A,B dephosphorylate p-3S,T MAPK6
p-3S,T MAPK6:CDC14A,B + H2O → MAPK6:CDC14A,B + Pi
Location: nucleoplasm
Enzyme or catalyst: p-3S,T MAPK6:CDC14A,B, protein serine/threonine phosphatase activity (active unit: CDC14A, B) (EC 3.1.3.16)
CDC14A and B bind to MAPK6 and antagonize the CDK1-dependent phosphorylation of the C-terminal extension during mitosis (Tanguay et al, 2010; Hansen et al, 2008).
Where:
  MAPK6:CDC14A,B = complex of CDC14A, B, MAPK6
PMID: 20236090, 18235225

Step 30: MAPK6 is ubiquitinated at the N-terminal
MAPK6 + ubiquitin → ub-MAPK6
Location: cytosol
Enzyme or catalyst: unknown ubiquitin ligase, ubiquitin protein ligase activity (EC 2.3.2.-)
MAPK6 is an unstable protein that is constitutively degraded by the ubiquitin-proteasome system. Degradation is promoted by two destabilization regions in the N-terminal region of MAPK6 which are required for the conjugation of ubiquitin to the free amino-terminal by an unknown ligase (Coulombe et al, 2003; Coulombe et al, 2004). Although in this reaction ubiquitination is depicted as occuring in the cytosol, it may also occur in the nucleus.
Where:
  ubiquitin = any of RPS27A(1-76), UBA52(1-76), UBB(1-76), UBB(77-152), UBB(153-228), UBC(1-76), UBC(77-152), UBC(153-228), UBC(229-304), UBC(305-380), UBC(381-456), UBC(457-532), UBC(533-608), UBC(609-684)
  ub-MAPK6: with modified L-methionine residue at 1
PMID: 12808096, 15226418
Next: step 31

Step 31: MAPK6 is degraded by the 26S proteasome
ub-MAPK6 → ubiquitin
Location: cytosol
Enzyme or catalyst: 26S proteasome, endopeptidase activity
MAPK6 is a short-lived protein with a half-life of 30 minutes in proliferating cells. Turnover is promoted by the conjugation of ubiquitin to the free amino terminal by an unknown ligase and subsequent degradation by the 26 S proteasome (Coulombe et al, 2003; Coulombe et al, 2004). Ubiquitination and degradation of MAPK6 may also occur in the nucleus as well as the cytosol.
Where:
  26S proteasome = complex of 20S CP, 19S regulatory particle
  20S CP = complex of 2 20S CP inner ring, 2 20S CP outer ring
  20S CP inner ring = complex of PSMB3, PSMB7, PSMB5, PSMB6, PSMB4, PSMB2, PSMB1
  20S CP outer ring = complex of PSMA6, PSMA3, PSMA7, PSMA1, PSMA5, PSMA2, PSMA4
  19S regulatory particle = complex of 19S RP lid, 19S RP base
  19S RP lid = complex of PSMD8, LP2
  LP2 = complex of 19S RP Lid Module 1, 19S RP LP3
  19S RP Lid Module 1 = complex of PSMD11, RPN8:RPN5:RPN9:RPN11
  RPN8:RPN5:RPN9:RPN11 = complex of PSMD14, PSMD7, PSMD12, PSMD13
  19S RP LP3 = complex of PSMD6, PSMD3, SEM1
  19S RP base = complex of ADRM1, PSMD1, RPT5:RPT4, PSMC2:PSMC1:PSMD2, RPT3:RPT6
  RPT5:RPT4 = complex of PSMC6, PSMC3
  PSMC2:PSMC1:PSMD2 = complex of RPT1:RPT2, PSMD2
  RPT1:RPT2 = complex of PSMC1, PSMC2
  RPT3:RPT6 = complex of PSMC5, PSMC4
PMID: 12808096, 15226418

Step 32: MAPK6 binds CCND3
MAPK6 + CCND3 → MAPK6:CCND3
Location: nucleoplasm
Positive regulators: CDC14A, B
MAPK6 interacts with Cyclin D3 (CCND3) through its C-terminal extension, and this interaction is stabilized by overexpression of CDC14 phosphatase (Sun et al, 2006; Hansen et al, 2008). Although the physiological relevance of the interaction between MAPK6 and CCND3 is not known, both proteins regulate cell cycle entry and MAPK6 is stabilized during differentiation and upon inhibition of proliferation (Coulombe et al, 2003; Bartkova et al, 1998; Julien et al, 2003).
Where:
  MAPK6:CCND3 = complex of MAPK6, CCND3
PMID: 12808096, 18235225, 12915405, 9747882, 16360641

Step 33: p-T182 MAPKAPK5 phosphorylates FOXO1
ATP + FOXO1 → ADP + p-S218-FOXO1
Location: nucleoplasm
Enzyme or catalyst: p-T182-MAPKAPK5, protein serine/threonine kinase activity (EC 2.7.11.-)
MAPKAPK5 phosphorylates FOXO1 at S218 (corresponds to S215 in mouse Foxo1). This phosphorylation is essential for the FOXO1-dependent activation of RAG gene transcription during B-cell development and promotes the direct binding of FOXO1 to the RAG gene promoter (Chow et al, 2013).
Where:
  p-S218-FOXO1: with O-phospho-L-serine at 218
PMID: 23878308

Step 34: p-S215 FOXO1 binds RAG gene
RAG1,2 genes + p-S218-FOXO1 → p-S215 FOXO1:RAG1,2 gene
Location: nucleoplasm
After phosphorylation by MAPKAPK5, p-S218 FOXO1 binds to the RAG gene promoter to promote transcription (Lin et al, 2010; Ochiai et al, 2012; Chow et al, 2013).
Where:
  RAG1,2 genes = any of RAG1 gene, RAG2 gene
  p-S215 FOXO1:RAG1,2 gene = complex of RAG1,2 genes, p-S218-FOXO1
PMID: 23878308, 20543837, 22267219

Step 35: p-S215 FOXO1 positively regulates RAG gene expression
RAG1,2 genes → RAG1,2
Location: nucleoplasm
Positive regulators: p-S215 FOXO1:RAG1,2 gene
Binding of p-S215 FOXO1 to the RAG genes promotes expression of RAG proteins, which are required for V(D)J recombination (Chow et al, 2013).
Where:
  RAG1,2 = any of RAG1, RAG2
PMID: 23878308

Step 36: Autophosphorylation of PAK1,2,3
2 ATP [cytosol] + CDC42:GTP,RAC1:GTP:PAK1,PAK2,PAK3 [plasma membrane] → p-S,T-PAK1,2,3 [cytosol] + 3 Active RAC1/CDC42 [plasma membrane] + 2 ADP [cytosol]
Enzyme or catalyst: CDC42:GTP,RAC1:GTP:PAK1,PAK2,PAK3 [plasma membrane], protein serine/threonine kinase activity (EC 2.7.11.-)
Binding of PAK1, PAK2 or PAK3 to GTP-bound RAC1 or CDC42 disrupts PAK homodimers and allows PAK autophosphorylation. Autophosphorylation of a conserved threonine residue in the catalytic domain of PAKs (T423 in PAK1, T402 in PAK2 and T436 in PAK3) is necessary for the kinase activity of PAK1, PAK2 and PAK3. Autophosphorylation of PAK1 serine residue S144, PAK2 serine residue S141, and PAK3 serine residue S154 disrupts association of PAKs with RAC1 or CDC42 GTPases and enhances kinase activity (Lei et al. 2000, Chong et al. 2001, Parrini et al. 2002, Jung and Traugh 2005, Wang et al. 2011).
Where:
  CDC42:GTP,RAC1:GTP:PAK1,PAK2,PAK3 = any of RAC1:GTP,CDC42:GTP:PAK1, CDC42:GTP,RAC1:GTP:PAK2, CDC42:GTP,RAC1:GTP:PAK3
  RAC1:GTP,CDC42:GTP:PAK1 = complex of Active RAC1/CDC42, PAK1
  Active RAC1/CDC42 = any of CDC42-GTP, RAC1:GTP
  CDC42-GTP = complex of GTP, CDC42
  RAC1:GTP = complex of GTP, RAC1
  CDC42:GTP,RAC1:GTP:PAK2 = complex of Active RAC1/CDC42, PAK2
  CDC42:GTP,RAC1:GTP:PAK3 = complex of Active RAC1/CDC42, PAK3
  p-S,T-PAK1,2,3 = any of p-S144,T423-PAK1, p-S141,T402-PAK2, p-PAK3
  p-S144,T423-PAK1: with O-phospho-L-serine at 144, O-phospho-L-threonine at 423
  p-S141,T402-PAK2: with O-phospho-L-serine at 141, O-phospho-L-threonine at 402
  p-PAK3: with O-phospho-L-serine at 154, O-phospho-L-threonine at 436
PMID: 21098037, 11278486, 11804587, 16204230, 10975528
Follows, from another pathway: RAC1 and CDC42 activate PAK1; RAC1 and CDC42 activate PAK2; RAC1 and CDC42 activate PAK3
Next: step 38
Leads on, in another pathway, to: PAK phosphorylates cortactin; PAK1 phosphorylates LIMK1; FLNA binds PAK1; PAK2 phosphorylates myosin regulatory light chain (MRLC); PAK1 or PAK2 phosphorylates MYLK; PAK1 phosphorylates myosin phosphatase

Step 37: Activation of PAKs by RAC1 and CDC42
Active RAC1/CDC42 [plasma membrane] + PAK1,2,3 dimer [cytosol] → PAK1,2,3 [cytosol] + PAK bound to Rac1 and Cdc42 [plasma membrane]
Inactive p21-associated kinases (PAKs), PAK1, PAK2 and PAK3, form homodimers that are autoinhibited through in trans interaction between the inhibitory N-terminus of one PAK molecule and the catalytic domain of the other PAK molecule. All PAK isoforms are direct effectors of RAC1 and CDC42 GTPases. RAC1 and CDC42 bind to a highly conserved motif in the amino terminus of PAK known as p21-binding domain (PBD) or Cdc42/Rac interactive binding (CRIB) domain. This binding induces a conformational change that disrupts PAK homodimers and relieves autoinhibition of the catalytic carboxyl terminal domain, thereby inducing autophosphorylation at several sites and enabling the phosphorylation of exogenous substrates (Manser et al. 1994, Manser et al. 1995, Zhang et al. 1998, Lei et al. 2000, Parrini et al. 2002; reviewed by Daniels and Bokoch 1999, Szczepanowska 2009).
Where:
  PAK1,2,3 dimer = any of PAK1 dimer, PAK2 dimer, PAK3 dimer
  PAK1 dimer = complex of 2 PAK1
  PAK2 dimer = complex of 2 PAK2
  PAK3 dimer = complex of 2 PAK3
  PAK1,2,3 = any of PAK1, PAK2, PAK3
  PAK bound to Rac1 and Cdc42 = complex of Active RAC1/CDC42, PAK1,2,3
PMID: 19513348, 8107774, 11804587, 10470034, 7559638, 10975528, 9535855
Follows, from another pathway: Activation of Cdc42; Activation of Rac1; Activation of Rac1 by pVav1; Activation of Cdc42 by pVav1; Activation of RAC1 by the PXN:CRK complex

Step 38: PAK1,2,3 phosphorylates MAPK6,4
MAPK6,4 + ATP → ADP + p-S MAPK6,4
Location: cytosol
Enzyme or catalyst: p-S,T-PAK1,2,3, protein serine/threonine kinase activity (EC 2.7.11.-)
The atypical MAPKs MAPK6 (also known as ERK3) and MAPK4 (also known as ERK4) lack the conserved activation loop T-X-Y motif of the conventional MAPKs, and are thus not substrates for the dual-specificity MAPK kinases (reviewed in Coulombe and Meloche, 2007; Cargnello and Roux, 2011). The corresponding loop of MAPK6 and 4 instead contain a S-E-G motif that is phosphorylated at serine 189 and serine 186, respectively, by class I p21 activated kinases (PAKs) in a RAC- or CDC42-dependent manner (Deleris et al, 2008; Perander et al, 2008; Deleris et al, 2011; De La Mota-Peynado et al, 2011). Phosphorylation of the atypical MAPKs is not responsive to any identified extracellular stimulus, but rather occurs constitutively (Deleris et al, 2008).
PMID: 18248330, 21372320, 21177870, 17161475, 21317288, 18720373

Step 39: IGF2BP1 binds MAPK4 mRNA
IGF2BP1 + MAPK4 mRNA → IGF2BP1:MAPK4 mRNA
Location: cytosol
IGF2BP1 is a cytosolic RNA-binding protein that recruits target transcripts to RNP particles for storage or transport. These RNP particles also restrict access of the translational machinery and micro-RNAs to the transcript and in this way affect rates of protein translation (reviewed in Bell et al, 2013). IGFBP1 binds to the 3' UTR of MAPK4 mRNA and inhibits its translation. This antagonizes MAPKAPK5 activation and HSBP1 phosphorylation and in this manner affects F-actin rearrangements and cell motility (Stohr et al, 2012; Kostenko et al, 2009a; reviewed in Kostenko et al, 2012).
Where:
  IGF2BP1:MAPK4 mRNA = complex of IGF2BP1, MAPK4 mRNA
PMID: 23069990, 22279049, 22800433, 19166925

Step 40: IGF2BP1 represses translation of MAPK4 mRNA
MAPK4 mRNA → MAPK4
Location: cytosol
Negative regulators: IGF2BP1:MAPK4 mRNA
Binding of IGF2BP1 to the 3' UTR of MAPK4 mRNA inhibits its translation and in this way antagonizes the MAPKAPK5-dependent phosphorylation of HSBP1 (Stohr et al, 2012; Kostenko et al, 2009a; reviewed in Kostenko et al, 2012).
PMID: 22279049, 22800433, 19166925

Participating genes (80): ADRM1, AGO1, AGO2, AGO3, AGO4, CCND3, CDC14A, CDC14B, CDC42, CDC42EP2, CDC42EP3, CDC42EP5, CDK1, DNAJB1, ETV4, FOXO1, FOXO3, HSPB1, IGF2BP1, JUN, KALRN, MAPK4, MAPK6, MAPKAPK5, MIR34B, MIR34C, MMP10, MMP2, MOV10, MYC, NCOA3, PAK1, PAK2, PAK3, PRKACA, PRKACB, PRKACG, PSMA1, PSMA2, PSMA3, PSMA4, PSMA5, PSMA6, PSMA7, PSMB1, PSMB2, PSMB3, PSMB4, PSMB5, PSMB6, PSMB7, PSMC1, PSMC2, PSMC3, PSMC4, PSMC5, PSMC6, PSMD1, PSMD11, PSMD12, PSMD13, PSMD14, PSMD2, PSMD3, PSMD6, PSMD7, PSMD8, RAC1, RAG1, RAG2, RPS27A, SEM1, SEPTIN7, TNRC6A, TNRC6B, TNRC6C, UBA52, UBB, UBC, XPO1

Pathway: MAPK6/MAPK4 signaling
Reactome R-HSA-5687128

Parent pathway: MAPK family signaling cascades

MAPK6 and MAPK4 (also known as ERK3 and ERK4) are vertebrate-specific atypical MAP kinases. Atypical MAPK are less well characterized than their conventional counterparts, and are generally classified as such based on their lack of activation by MAPKK family members. Unlike the conventional MAPK proteins, which contain a Thr-X-Tyr motif in the activation loop, MAPK6 and 4 have a single Ser-Glu-Gly phospho-acceptor motif (reviewed in Coulombe and Meloche, 2007; Cargnello et al, 2011). MAPK6 is also distinct in being an unstable kinase, whose turnover is mediated by ubiquitin-dependent degradation (Coulombe et al, 2003; Coulombe et al, 2004). The biological functions and pathways governing MAPK6 and 4 are not well established. MAPK6 and 4 are phosphorylated downstream of class I p21 activated kinases (PAKs) in a RAC- or CDC42-dependent manner (Deleris et al, 2008; Perander et al, 2008; Deleris et al, 2011; De La Mota-Peynado et al, 2011). One of the only well established substrates of MAPK6 and 4 is MAPKAPK5, which contributes to cell motility by promoting the HSBP1-dependent rearrangement of F-actin (Gerits et al, 2007; Kostenko et al, 2009a; reviewed in Kostenko et al, 2011b). The atypical MAPKs also contribute to cell motility and invasiveness through the NCOA3:ETV4-dependent regulation of MMP gene expression (Long et al, 2012; Yan et al, 2008; Qin et al, 2008). Both of these pathways may be misregulated in human cancers (reviewed in Myant and Sansom, 2011; Kostenko et al, 2012)
PMID: 12808096, 17947239, 21372320, 15226418, 21177870, 22800433, 19166925, 18720373, 18593949, 18248330, 22505454, 20849292, 21329875, 17161475, 18644862